# raffinose degradation locus of Escherichia coli (PUL0068)

Experimentally studied polysaccharide utilization locus (dbCAN-PUL).
Substrate: raffinose
Direction: degradation
Organism: Escherichia coli
Genome: AM886293.1, 23902-29914
Loci: rafRABD
Evidence: enzyme activity assay, electrophoretic mobility shift assay
PMID: 8277949
CAZyme families: GH32,GH36
Paper: Role of two operators in regulating the plasmid-borne raf operon of Escherichia coli. 8277949, Mol Gen Genet. 1994 Jan;242(1):90-9. doi: 10.1007/BF00277352.

The plasmid-borne raf operon encodes functions required for the inducible uptake and utilization of raffinose in Escherichia coli K12. The expression of three structural genes for alpha-galactosidase (rafA), Raf permease (rafB) and sucrose hydrolase (rafD) is negatively controlled by the binding of RafR repressor (rafR) to two operator sites, O1 and O2, that flank the -35 sequence of the raf promoter, PA. In vitro, O1 and O2 are occupied on increasing the concentration of RafR, without detectable preference for one site or the other or any indication of cooperative binding. Nucleotide substitutions at positions 3, 4 or 5 in an operator half-site prevented repressor binding, supporting a model that postulates specific interactions of these base pairs with the recognition helix of RafR. To study the role of each operator site, we have compared by gel shift analysis the binding of purified RafR repressor to DNA fragments containing the original O1O2 configuration or mutant O1 or O2. When either one of the two operators was inactivated by site-directed mutagenesis, both O1 and O2 exhibited the same affinity for repressor and the same sensitivity to arrest of repressor binding by the natural inducer, melibiose. However, in the native O1O2 configuration, simultaneous binding of RafR to both operators was sterically hindered, leading to a 13-fold decrease in the intrinsic affinity of an operator site for repressor, once the other site had been occupied. To assess the role of each operator in vivo, rafA was used as a reporter gene. A 1200-fold repression (100%) was exerted by RafR binding to the native O1O2 configuration, whereas O2 alone exerted 45% and O1 alone 6% repression of rafA transcription. The differential effects of O1 versus O2 on transcription (despite matching affinities of O1 and O2 for repressor) suggest that positioning of the O2-repressor complex between the -35 and -10 signals is crucial for transcription control and that repressor binding to the upstream O1 serves to enhance this effect.

Genes in order:

IPF_354 (RafR), 11-1021 (+): transcription factor, LacI,DBD-SUPERFAMILY + 0036955
IPF_353 (RafA), 1117-3243 (+): CAZyme, GH36
IPF_349 (RafB), 3306-4583 (+): transporter, TC 2.A.1.5.2
IPF_347 (RafD), 4583-6013 (+): CAZyme, GH32